Haecon_GEMv05: Drug metabolism (part 2 of 3)
Organism: Haemonchus contortus
531 reactions and 30 genes.

- 3-alpha-iso-pravastatin [endoplasmic reticulum] <=> 3-alpha-iso-pravastatin [cytosol]. 3ISPVSitr, no gene assigned.
- ATP [cytosol] + H2O [cytosol] + 3-alpha-iso-pravastatin [cytosol] => ADP [cytosol] + H+ [cytosol] + Pi [cytosol] + 3-alpha-iso-pravastatin [extracellular]. efflux of 3-alpha-iso-pravastatin into bile, encoded by V3C99_006669 or V3C99_010198. PMID 16714062, 17177112.
- 3-alpha-iso-pravastatin [cytosol] <=> 3-alpha-iso-pravastatin [extracellular]. 3-alpha-iso-pravastatin exit into portal blood, no gene assigned. PMID 11192473.
- 3-hydroxy-acetaminophen [cytosol] <=> 3-hydroxy-acetaminophen [endoplasmic reticulum]. 3OHACMPitr, no gene assigned.
- 5-hydroxy-fluvastatin-glucuronide [cytosol] <=> 5-hydroxy-fluvastatin-glucuronide [endoplasmic reticulum]. 5OHFVSGLUitr, no gene assigned.
- 6'-beta-carboxy-simvastatin-lactone form [cytosol] <=> 6'-beta-carboxy-simvastatin-lactone form [endoplasmic reticulum]. 6CSMVitr, no gene assigned.
- 6'-beta-hydroxy-methyl-simvastatin-lactone form [cytosol] <=> 6'-beta-hydroxy-methyl-simvastatin-lactone form [endoplasmic reticulum]. 6HMSMVitr, no gene assigned.
- 6-hydroxy-fluvastatin [cytosol] <=> 6-hydroxy-fluvastatin [endoplasmic reticulum]. 6OHFVSitr, no gene assigned.
- 6-hydroxy-fluvastatin-glucuronide [cytosol] <=> 6-hydroxy-fluvastatin-glucuronide [endoplasmic reticulum]. 6OHFVSGLUitr, no gene assigned.
- AM1Ac (cyclosporine) [cytosol] <=> AM1Ac (cyclosporine) [endoplasmic reticulum]. AM1ACCSitr, no gene assigned.
- AM1c-glucuronide (cyclosporine) [cytosol] <=> AM1c-glucuronide (cyclosporine) [endoplasmic reticulum]. AM1CGLCitr, no gene assigned.
- S-carboxy ibuprofen [cytosol] <=> S-carboxy ibuprofen [endoplasmic reticulum]. CARIBUP_Sitr, no gene assigned.
- UDP-glucuronate + S-carboxy ibuprofen => UDP + S-carboxy ibuprofen glucuronide in the endoplasmic reticulum. glucuronidation of S-carboxy ibuprofen (EC 2.4.1.17), encoded by V3C99_007068 or V3C99_007540 or V3C99_012650 or V3C99_012940 or V3C99_012941. PMID 9515184.
- S-carboxy ibuprofen glucuronide [cytosol] <=> S-carboxy ibuprofen glucuronide [endoplasmic reticulum]. CARIBUPGLU_Sitr, no gene assigned.
- cerivastatin-M31 [cytosol] <=> cerivastatin-M31 [endoplasmic reticulum]. CRVSM31itr, no gene assigned.
- deoxy-fluvastatin-dinor [cytosol] <=> deoxy-fluvastatin-dinor [peroxisome]. DEOXFVSitx, no gene assigned.
- N-desisopropyl-fluvastatin [cytosol] <=> N-desisopropyl-fluvastatin [endoplasmic reticulum]. DESFVSitr, no gene assigned.
- 31-O-Desmethyl,19-Hydroxy,37, 39-Epoxy-tacrolimus [cytosol] <=> 31-O-Desmethyl,19-Hydroxy,37, 39-Epoxy-tacrolimus [endoplasmic reticulum]. EPOXTACitr, no gene assigned.
- fluvastatin [cytosol] <=> fluvastatin [peroxisome]. FVSitx, no gene assigned.
- CoA + H2O + NAD+ + fluvastatin => acetyl-CoA + H+ + H2O2 + NADH + deoxy-fluvastatin-dinor in the peroxisome. formation of deoxy-fluvastatin-dinor (EC 1.3.3.6, 4.2.1.17, 1.1.1.35, 2.3.1.16), encoded by V3C99_004769. PMID 9804052, 8104114.
- des-isopropyl-dihydro-fluvastatin-tetranor [cytosol] <=> des-isopropyl-dihydro-fluvastatin-tetranor [endoplasmic reticulum]. FVSTETitr, no gene assigned.
- UDP-glucuronate + des-isopropyl-dihydro-fluvastatin-tetranor => H+ + UDP + des-isopropyl-dihydro-fluvastatin-tetranor-glucuronide in the endoplasmic reticulum. glucuronidation of des-isopropyl-dihydro-fluvastatin-tetranor, no gene assigned. PMID 8104114.
- des-isopropyl-dihydro-fluvastatin-tetranor-glucuronide [cytosol] <=> des-isopropyl-dihydro-fluvastatin-tetranor-glucuronide [endoplasmic reticulum]. FVSTETGLUitr, no gene assigned.
- glucuronide-thiomethyl-acetaminophen conjugate [cytosol] <=> glucuronide-thiomethyl-acetaminophen conjugate [endoplasmic reticulum]. GTACMPitr, no gene assigned.
- N-desmethyl-rosuvastatin [cytosol] <=> N-desmethyl-rosuvastatin [endoplasmic reticulum]. NDERSVitr, no gene assigned.
- pitavastatin-M13 [endoplasmic reticulum] <=> pitavastatin-M13 [cytosol]. PTVSTM13itr, no gene assigned.
- pitavastatin-M13 [cytosol] <=> pitavastatin-M13 [extracellular]. PTVSTM13te, no gene assigned.
- Torasemide-M1 [endoplasmic reticulum] <=> Torasemide-M1 [cytosol]. TMDM1itr, no gene assigned.
- Torasemide-M5 [cytosol] <=> Torasemide-M5 [endoplasmic reticulum]. TMDM5itr, no gene assigned.
- thiomethyl-sulphoxide-acetaminophen-glucuronide [cytosol] <=> thiomethyl-sulphoxide-acetaminophen-glucuronide [endoplasmic reticulum]. TSACMGLUCitr, no gene assigned.
- ATP + CoA + fluvastatin => AMP + PPi + fluvastatin-CoA form in the cytosol. FVSCOAhc, no gene assigned.
- fluvastatin-CoA form [cytosol] <=> fluvastatin-CoA form [peroxisome]. FVSCOAitx, no gene assigned.
- 4 CoA + 2 FAD + 2 H2O + 4 NAD+ + NADPH + fluvastatin-CoA form => 4 acetyl-CoA + 2 FADH2 + 3 H+ + 4 NADH + NADP+ + des-isoproylpropionic-acid-fluvastatin-CoA in the peroxisome. beta oxidation (4 cycles) & CYP oxidation of fluvastatin-CoA to des-isoproylpropionic-acid-fluvastatin-CoA in hepatocytes (EC 1.3.3.6, 4.2.1.17, 1.1.1.35, 2.3.1.16, 1.14.13.-), encoded by V3C99_004769. PMID 9804052, 8104114.
- des-isoproylpropionic-acid-fluvastatin-CoA [peroxisome] <=> des-isoproylpropionic-acid-fluvastatin-CoA [cytosol]. PROFVSCOAitx, no gene assigned.
- H2O + 2 SAM + des-isoproylpropionic-acid-fluvastatin-CoA => CoA + 2 H+ + 2 SAH + des-isoproylpropionic-acid-fluvastatin in the cytosol. thioesterase/ hydrolase for release of des-isoproylpropionic-acid-fluvastatin in hepatocytes, no gene assigned. PMID 9804052, 8104114.
- des-isoproylpropionic-acid-fluvastatin [cytosol] <=> des-isoproylpropionic-acid-fluvastatin [extracellular]. exit of des-isoproylpropionic-acid-fluvastatin into hepatic vein, no gene assigned. PMID 8104114, 11368292.
- H2O2 [endoplasmic reticulum] <=> H2O2 [cytosol]. H2O2itr, no gene assigned.
- H2O + NAD+ + UDP-glucuronate => CO2 + NADH + udp-ribose in the cytosol. UDPRIBc, no gene assigned.
- PAPS [endoplasmic reticulum] <=> PAPS [cytosol]. PAPSitr, no gene assigned.
- PAPS + cyclosporine => H+ + PAP + cyclosporine-sulphate in the cytosol. conjugation of cyclosporine with sulphate for excretion in hepatocytes, no gene assigned. PMID 8361996.
- ATP [cytosol] + H2O [cytosol] + cyclosporine-sulphate [cytosol] => ADP [cytosol] + H+ [cytosol] + Pi [cytosol] + cyclosporine-sulphate [extracellular]. efflux of cyclosporine-sulphate into bile, no gene assigned. PMID 8361996, 8595701, 3276417, 1788988. https://link.springer.com/chapter/10.1007/978-1-4419-0840-7_2
- cyclosporine-sulphate [cytosol] <=> cyclosporine-sulphate [extracellular]. efflux of cyclosporine-sulphate into hepatic vein, no gene assigned. PMID 8361996, 8595701, 3276417, 1788988. https://link.springer.com/chapter/10.1007/978-1-4419-0840-7_2
- PAPS + thiomethyl-conjugate-acetaminophen => H+ + PAP + sulphate-conjugate of thiomethyl-acetaminophen in the cytosol. sulphation of thiomethyl-acetaminophen conjugate in hepatocytes, no gene assigned. PMID 1026559.
- ATP [cytosol] + H2O [cytosol] + sulphate-conjugate of thiomethyl-acetaminophen [cytosol] => ADP [cytosol] + H+ [cytosol] + Pi [cytosol] + sulphate-conjugate of thiomethyl-acetaminophen [extracellular]. efflux of sulphate-thiomethyl-acetaminophen conjugate into hepatic vein, no gene assigned. PMID 1026559, 11215692.
- PAPS + thiomethyl-sulphoxide-conjugate-acetaminophen => H+ + PAP + thiomethyl-sulphoxide-acetaminophen-sulphate in the cytosol. sulphation of thiomethyl-sulphoxide-conjugate of acetaminophen in hepatocytes, no gene assigned. PMID 1026559.
- ATP [cytosol] + H2O [cytosol] + thiomethyl-sulphoxide-acetaminophen-sulphate [cytosol] => ADP [cytosol] + H+ [cytosol] + Pi [cytosol] + thiomethyl-sulphoxide-acetaminophen-sulphate [extracellular]. efflux of thiomethyl-sulphoxide-acetaminophen-sulphate into hepatic vein, no gene assigned. PMID 1026559, 11215692.
- 7-beta-OH-gliclazide [endoplasmic reticulum] <=> 7-beta-OH-gliclazide [cytosol]. 7BHGLZitr, no gene assigned.
- ATP [cytosol] + H2O [cytosol] + 7-beta-OH-gliclazide [cytosol] => ADP [cytosol] + H+ [cytosol] + Pi [cytosol] + 7-beta-OH-gliclazide [extracellular]. excretion of 7-beta-OH-gliclazide into bile, no gene assigned. PMID 1794262.
- 7-beta-OH-gliclazide [cytosol] <=> 7-beta-OH-gliclazide [extracellular]. excretion of 7-beta-OH-gliclazide into hepatic vein, no gene assigned. PMID 8825191.
- Methyl-hydroxy-gliclazide [endoplasmic reticulum] <=> Methyl-hydroxy-gliclazide [cytosol]. MHGLZitr, no gene assigned.
- ATP [cytosol] + H2O [cytosol] + Methyl-hydroxy-gliclazide [cytosol] => ADP [cytosol] + H+ [cytosol] + Pi [cytosol] + Methyl-hydroxy-gliclazide [extracellular]. excretion of Methyl-hydroxy-gliclazide into bile, no gene assigned. PMID 1794262.
- Methyl-hydroxy-gliclazide [cytosol] <=> Methyl-hydroxy-gliclazide [extracellular]. excretion of Methyl-hydroxy-gliclazide into hepatic vein, no gene assigned. PMID 8825191.
- fluvastatin [cytosol] <=> fluvastatin [endoplasmic reticulum]. FVSitr, no gene assigned.
- H+ + NADPH + O2 + fluvastatin => H2O + NADP+ + 5-hydroxy-fluvastatin in the endoplasmic reticulum. oxidation of fluvastatin to 5-hydroxy-fluvastatin in hepatocytes (EC 1.14.13.-, 1.14.14.1), encoded by V3C99_008127 or V3C99_012815 or V3C99_013232 or V3C99_013894 or V3C99_015041 or V3C99_015153. PMID 10064574, 11368292, 8104114, 9804052.
- UDP-glucuronate + 5-hydroxy-fluvastatin => H+ + UDP + 5-hydroxy-fluvastatin-glucuronide in the endoplasmic reticulum. glucuronidation of 5-hydroxy-fluvastatin, no gene assigned. PMID 8104114.
- UDP-glucuronate + 5-hydroxy-fluvastatin => H+ + UDP + 6-hydroxy-fluvastatin-glucuronide in the endoplasmic reticulum. glucuronidation of 6-hydroxy-fluvastatin, no gene assigned. PMID 8104114.
- 5-hydroxy-fluvastatin [endoplasmic reticulum] <=> 5-hydroxy-fluvastatin [cytosol]. 5OHFVSitr, no gene assigned.
- ATP [cytosol] + H2O [cytosol] + 5-hydroxy-fluvastatin [cytosol] => ADP [cytosol] + H+ [cytosol] + Pi [cytosol] + 5-hydroxy-fluvastatin [extracellular]. efflux of 5-hydroxy-fluvastatin into bile for excretion into faeces, no gene assigned. PMID 16046661, 16026004, 11368292. ISBN:9780071769396
- UDP-glucuronate + fluvastatin => H+ + UDP + fluvstatin-glucuronide in the endoplasmic reticulum. glucuronidation of fluvastatin, no gene assigned. PMID 15801541, 11950779, 8104114.
- fluvstatin-glucuronide => glucuronate + trans-lactone-fluvastatin in the endoplasmic reticulum. spontaneous conversion of glucuronide to trans-lactone-fluvastatin in hepatocytes, no gene assigned. PMID 15801541, 11950779, 8104114.
- H2O + trans-lactone-fluvastatin => fluvastatin in the endoplasmic reticulum. hydrolysis of lactone to fluvastatin in hepatocytes, no gene assigned. PMID 15801541, 11950779, 8104114.
- trans-lactone-fluvastatin [endoplasmic reticulum] <=> trans-lactone-fluvastatin [cytosol]. TLACFVSitr, no gene assigned.
- trans-lactone-fluvastatin [cytosol] <=> trans-lactone-fluvastatin [extracellular]. exit of trans-lactone-fluvastatin into hepatic vein for excretion in urine, no gene assigned. PMID 8104114, 11368292.
- H+ + NADPH + O2 + Tacrolimus => H2O + NADP+ + 12-HT or M-VI, 12-hydroxy tacrolimus in the endoplasmic reticulum. oxidation of tacrolimus in hepatocytes (EC 1.14.13.-, 1.14.14.1), encoded by V3C99_008127. PMID 16501005, 12190331, 7536652, 1382896, 17965516.
- 12-HT or M-VI, 12-hydroxy tacrolimus [endoplasmic reticulum] <=> 12-HT or M-VI, 12-hydroxy tacrolimus [cytosol]. 12HTACRitr, no gene assigned.
- ATP [cytosol] + H2O [cytosol] + 12-HT or M-VI, 12-hydroxy tacrolimus [cytosol] => ADP [cytosol] + H+ [cytosol] + Pi [cytosol] + 12-HT or M-VI, 12-hydroxy tacrolimus [extracellular]. efflux of 12-hydroxy tacrolimus into intestinal lumen by ABC transporter, no gene assigned. PMID 12190331.
- 12-HT or M-VI, 12-hydroxy tacrolimus [cytosol] <=> 12-HT or M-VI, 12-hydroxy tacrolimus [extracellular]. exit of 12-hydroxy tacrolimus into portal blood, no gene assigned. PMID 12676880, 8732283.
- H+ + SAH + 13-O-desmethyl tacrolimus, 13-DMT or M-I => SAM + 13,31-O-Didesmethyl-tacrolimus in the endoplasmic reticulum. demethylation of 13-O-desmethyl-tacrolimus to 13,31-O-Didesmethyl-tacrolimus in hepatocytes, no gene assigned. PMID 12190331, 7536652, 17965516.
- 13,31-O-Didesmethyl-tacrolimus [endoplasmic reticulum] <=> 13,31-O-Didesmethyl-tacrolimus [cytosol]. 13HTACRitr, no gene assigned.
- ATP [cytosol] + H2O [cytosol] + 13,31-O-Didesmethyl-tacrolimus [cytosol] => ADP [cytosol] + H+ [cytosol] + Pi [cytosol] + 13,31-O-Didesmethyl-tacrolimus [extracellular]. efflux of 13,31-O-Didesmethyl-tacrolimus into bile, no gene assigned. PMID 10348790, 17965516, 12190331, 7534100.
- 13,31-O-Didesmethyl-tacrolimus [cytosol] => 13,31-O-Didesmethyl-tacrolimus [extracellular]. exit of 13,31-O-Didesmethyl-tacrolimus into hepatic vein, no gene assigned. PMID 10348790, 17965516, 12190331, 7534100.
- H+ + SAH + 31-DMT or M-II, 31-O-desmethyl tacrolimus => SAM + 13,31-O-Didesmethyl-tacrolimus in the endoplasmic reticulum. demethylation of 31-O-desmethyl-tacrolimus to 13,31-O-Didesmethyl-tacrolimus in hepatocytes, no gene assigned. PMID 12190331, 7536652, 17965516.
- H+ + SAH + Tacrolimus => SAM + 13-O-desmethyl tacrolimus, 13-DMT or M-I in the endoplasmic reticulum. demthylation of tacrolimus to 13-O-desmethyl tacrolimus in hepatocytes, no gene assigned. PMID 16501005, 12190331, 7536652, 1382896.
- H+ + SAH + 13-O-desmethyl tacrolimus, 13-DMT or M-I => SAM + 13,15-O-didesmethyl tacrolimus in the endoplasmic reticulum. demthylation of 13-O-desmethyl tacrolimus to 13,15-O-didesmethyl tacrolimus in hepatocytes, no gene assigned. PMID 16501005, 12190331, 7536652, 1382896.
- 13,15-O-didesmethyl tacrolimus [endoplasmic reticulum] <=> 13,15-O-didesmethyl tacrolimus [cytosol]. 1513TACRitr, no gene assigned.
- ATP [cytosol] + H2O [cytosol] + 13,15-O-didesmethyl tacrolimus [cytosol] => ADP [cytosol] + H+ [cytosol] + Pi [cytosol] + 13,15-O-didesmethyl tacrolimus [extracellular]. efflux of 13,15-O-didesmethyl tacrolimus into intestinal lumen by ABC transporter, no gene assigned. PMID 12190331.
- 13,15-O-didesmethyl tacrolimus [cytosol] <=> 13,15-O-didesmethyl tacrolimus [extracellular]. exit of 13,15-O-didesmethyl tacrolimus into portal blood, no gene assigned. PMID 12676880, 8732283.
- 13-O-desmethyl tacrolimus, 13-DMT or M-I [endoplasmic reticulum] <=> 13-O-desmethyl tacrolimus, 13-DMT or M-I [cytosol]. 13DMTitr, no gene assigned.
- ATP [cytosol] + H2O [cytosol] + 13-O-desmethyl tacrolimus, 13-DMT or M-I [cytosol] => ADP [cytosol] + H+ [cytosol] + Pi [cytosol] + 13-O-desmethyl tacrolimus, 13-DMT or M-I [extracellular]. efflux of 13-O-desmethyl tacrolimus into intestinal lumen by ABC transporter, no gene assigned. PMID 12190331.
- 13-O-desmethyl tacrolimus, 13-DMT or M-I [cytosol] <=> 13-O-desmethyl tacrolimus, 13-DMT or M-I [extracellular]. exit of 13-O-desmethyl tacrolimus into portal blood, no gene assigned. PMID 12676880, 8732283.
- H+ + NADPH + O2 + 4-OH-midazolam => H2O + NADP+ + 1,4-Dihydroxy-midazolam in the endoplasmic reticulum. oxidation of 4-OH-midazolam to 1,4-Dihydroxy-midazolam in hepatocytes (EC 1.14.13.-, 1.14.14.1), encoded by V3C99_008127. PMID 8689807, 3196361, 8185679, 18256203, 17635335.
- 1,4-Dihydroxy-midazolam [endoplasmic reticulum] <=> 1,4-Dihydroxy-midazolam [cytosol]. 14HMDZitr, no gene assigned.
- 1,4-Dihydroxy-midazolam [cytosol] <=> 1,4-Dihydroxy-midazolam [extracellular]. efflux of 1,4-Dihydroxy-midazolam into hepatic vein, no gene assigned. PMID 18256203, 7199324.
- H+ + NADPH + O2 + 1'-OH-midazolam => H2O + NADP+ + 1,4-Dihydroxy-midazolam in the endoplasmic reticulum. oxidation of 1-OH-midazolam to 1,4-Dihydroxy-midazolam in hepatocytes (EC 1.14.13.-, 1.14.14.1), encoded by V3C99_008127. PMID 8689807, 3196361, 8185679, 18256203, 17635335.
- H+ + SAH + 15-DMT or M-III, 15-O-desmethyl tacrolimus => SAM + 13,15-O-didesmethyl tacrolimus in the endoplasmic reticulum. demthylation of 15-O-desmethyl tacrolimus to 13,15-O-didesmethyl tacrolimus in hepatocytes, no gene assigned. PMID 12190331, 7536652, 17965516.
- H+ + SAH + 15-DMT or M-III, 15-O-desmethyl tacrolimus => SAM + 15,31-O-Didesmethyl-tacrolimus in the endoplasmic reticulum. demethylation of 15-O-desmethyl tacrolimus to 15, 31-O-Didesmethyl-tacrolimus in hepatocytes, no gene assigned. PMID 12190331, 7536652, 17965516.
- 15,31-O-Didesmethyl-tacrolimus [endoplasmic reticulum] <=> 15,31-O-Didesmethyl-tacrolimus [cytosol]. 1531TACRitr, no gene assigned.
- ATP [cytosol] + H2O [cytosol] + 15,31-O-Didesmethyl-tacrolimus [cytosol] => ADP [cytosol] + H+ [cytosol] + Pi [cytosol] + 15,31-O-Didesmethyl-tacrolimus [extracellular]. efflux of 15, 31-O-Didesmethyl-tacrolimus into bile, no gene assigned. PMID 10348790, 17965516, 12190331, 7534100.
- 15,31-O-Didesmethyl-tacrolimus [cytosol] => 15,31-O-Didesmethyl-tacrolimus [extracellular]. exit of 15, 31-O-Didesmethyl-tacrolimus into hepatic vein, no gene assigned. PMID 10348790, 17965516, 12190331, 7534100.
- H+ + SAH + 31-DMT or M-II, 31-O-desmethyl tacrolimus => SAM + 15,31-O-Didesmethyl-tacrolimus in the endoplasmic reticulum. demethylation of 31-O-desmethyl tacrolimus to 15, 31-O-Didesmethyl-tacrolimus in hepatocytes, no gene assigned. PMID 12190331, 7536652, 17965516.
- H+ + SAH + Tacrolimus => SAM + 15-DMT or M-III, 15-O-desmethyl tacrolimus in the endoplasmic reticulum. demethylation of tacrolimus to 15-O-desmethyl tacrolimus in hepatocytes, no gene assigned. PMID 16501005, 12190331, 7536652, 1382896.
- 15-DMT or M-III, 15-O-desmethyl tacrolimus [endoplasmic reticulum] <=> 15-DMT or M-III, 15-O-desmethyl tacrolimus [cytosol]. 15DMTitr, no gene assigned.
- ATP [cytosol] + H2O [cytosol] + 15-DMT or M-III, 15-O-desmethyl tacrolimus [cytosol] => ADP [cytosol] + H+ [cytosol] + Pi [cytosol] + 15-DMT or M-III, 15-O-desmethyl tacrolimus [extracellular]. efflux of 15-O-desmethyl tacrolimus into intestinal lumen by ABC transporter, no gene assigned. PMID 12190331.
- 15-DMT or M-III, 15-O-desmethyl tacrolimus [cytosol] <=> 15-DMT or M-III, 15-O-desmethyl tacrolimus [extracellular]. exit of 15-O-desmethyl tacrolimus into portal blood, no gene assigned. PMID 12676880, 8732283.
- UDP-glucuronate + 1'-OH-midazolam => H+ + UDP + 1'-OH-midazolam-glucuronide in the endoplasmic reticulum. glucuronidation of 1-OH-midazolam in enterocytes, encoded by V3C99_007069 or V3C99_012650 or V3C99_012940 or V3C99_012941. PMID 17998299.
- H+ + NADPH + O2 + Midazolam => H2O + NADP+ + 1'-OH-midazolam in the endoplasmic reticulum. oxidation of midazolam to 1-OH-midazolam in hepatocytes (EC 1.14.13.-, 1.14.14.1), encoded by V3C99_008127. PMID 8689807, 3196361, 8185679, 18256203, 17635335.
- 1'-OH-midazolam [endoplasmic reticulum] <=> 1'-OH-midazolam [cytosol]. 1OHMDZitr, no gene assigned.
- 1'-OH-midazolam [cytosol] <=> 1'-OH-midazolam [extracellular]. efflux of 1-OH-midazolam into portal blood, no gene assigned. PMID 17498391.
- ATP + 2-hydroxy-atorvastatin-acid / ortho-hydroxy-atorvastatin acid => AMP + PPi + 2-hydroxy-atorvastatin-lactone / ortho-hydroxy-atorvastatin lactone in the cytosol. conversion of 2-hydroxy-atorvastatin-acid to its lactone form in hepatocytes, no gene assigned. PMID 11038166, 14531725, 11950779.
- H2O + 2-hydroxy-atorvastatin-lactone / ortho-hydroxy-atorvastatin lactone => H+ + 2-hydroxy-atorvastatin-acid / ortho-hydroxy-atorvastatin acid in the cytosol. conversion of 2-hydroxy-atorvastatin-lactone to its acid form in hepatocytes (EC 3.1.1.2), encoded by V3C99_006365 or V3C99_006366. PMID 11038166, 14531725, 11950779.
- ATP [cytosol] + H2O [cytosol] + 2-hydroxy-atorvastatin-acid / ortho-hydroxy-atorvastatin acid [cytosol] => ADP [cytosol] + H+ [cytosol] + Pi [cytosol] + 2-hydroxy-atorvastatin-acid / ortho-hydroxy-atorvastatin acid [extracellular]. efflux of 2-hydroxy-atorvastatin-acid into bile, encoded by V3C99_006669 or V3C99_010198. PMID 17470524, 16258024.
- 2-hydroxy-atorvastatin-acid / ortho-hydroxy-atorvastatin acid [cytosol] <=> 2-hydroxy-atorvastatin-acid / ortho-hydroxy-atorvastatin acid [extracellular]. efflux of 2-hydroxy-atorvastatin-acid into portal blood, no gene assigned. PMID 14531725, 9804052, 12036392, 18720283.
- 2-hydroxy-atorvastatin-acid / ortho-hydroxy-atorvastatin acid [endoplasmic reticulum] <=> 2-hydroxy-atorvastatin-acid / ortho-hydroxy-atorvastatin acid [cytosol]. 2HATVACIDitr, no gene assigned.
- ATP [cytosol] + H2O [cytosol] + 2-hydroxy-atorvastatin-lactone / ortho-hydroxy-atorvastatin lactone [cytosol] => ADP [cytosol] + H+ [cytosol] + Pi [cytosol] + 2-hydroxy-atorvastatin-lactone / ortho-hydroxy-atorvastatin lactone [extracellular]. efflux of 2-hydroxy-atorvastatin-lactone into bile, encoded by V3C99_006669 or V3C99_010198. PMID 17470524, 16258024.
- 2-hydroxy-atorvastatin-lactone / ortho-hydroxy-atorvastatin lactone [cytosol] <=> 2-hydroxy-atorvastatin-lactone / ortho-hydroxy-atorvastatin lactone [extracellular]. efflux of 2-hydroxy-atorvastatin-lactone into portal blood, no gene assigned. PMID 14531725, 9804052, 12036392, 18720283.
- UDP-glucuronate + 2-hydroxy-atorvastatin-acid / ortho-hydroxy-atorvastatin acid => UDP + 2-hydroxy-atorvastatin-acyl-glucuronide in the endoplasmic reticulum. glucuronidation of 2-hydroxy-atorvastatin-acid in hepatocytes (EC 2.4.1.17), encoded by V3C99_007068 or V3C99_007069 or V3C99_007540 or V3C99_012650. PMID 17470524, 16258024.
- 2-hydroxy-atorvastatin-acyl-glucuronide [endoplasmic reticulum] <=> 2-hydroxy-atorvastatin-acyl-glucuronide [cytosol]. 2HATVACIDGLUCitr, no gene assigned.
- ATP [cytosol] + H2O [cytosol] + 2-hydroxy-atorvastatin-acyl-glucuronide [cytosol] => ADP [cytosol] + H+ [cytosol] + Pi [cytosol] + 2-hydroxy-atorvastatin-acyl-glucuronide [extracellular]. efflux of 2-hydroxy-atorvastatin-acyl-glucuronide into bile, encoded by V3C99_006669 or V3C99_010198. PMID 17470524, 16258024.
- H+ + NADPH + O2 + atorvastatin-acid => H2O + NADP+ + 2-hydroxy-atorvastatin-acid / ortho-hydroxy-atorvastatin acid in the endoplasmic reticulum. oxidation of atorvastatin acid to 2-hydroxy-atorvastatin-acid in hepatocytes (EC 1.14.13.-, 1.14.14.1), encoded by V3C99_008127. PMID 14531725, 9804052, 12036392, 15998357, 16388406, 18720283.
- UDP-glucuronate + 2-hydroxy-atorvastatin-lactone / ortho-hydroxy-atorvastatin lactone => H+ + UDP + 2-hydroxy-atorvastatin-lactone-glucuronide in the endoplasmic reticulum. glucuronidation of 2-hydroxy-atorvastatin-lactone in hepatocytes (EC 2.4.1.17), encoded by V3C99_007068 or V3C99_007069 or V3C99_007540 or V3C99_012650. PMID 17470524, 16258024.
- 2-hydroxy-atorvastatin-lactone-glucuronide [endoplasmic reticulum] <=> 2-hydroxy-atorvastatin-lactone-glucuronide [cytosol]. 2HATVLACGLUCitr, no gene assigned.
- ATP [cytosol] + H2O [cytosol] + 2-hydroxy-atorvastatin-lactone-glucuronide [cytosol] => ADP [cytosol] + H+ [cytosol] + Pi [cytosol] + 2-hydroxy-atorvastatin-lactone-glucuronide [extracellular]. efflux of 2-hydroxy-atorvastatin-lactone-glucuronide into bile, encoded by V3C99_006669 or V3C99_010198. PMID 17470524, 16258024.
- H+ + NADPH + O2 + atorvastatin-lactone => H2O + NADP+ + 2-hydroxy-atorvastatin-lactone / ortho-hydroxy-atorvastatin lactone in the endoplasmic reticulum. oxidation of atorvastatin lactone to 2-hydroxy-atorvastatin-lactone in hepatocytes (EC 1.14.13.-, 1.14.14.1), encoded by V3C99_008127. PMID 14531725, 9804052, 12036392, 15998357, 16388406, 18720283.
- H+ + SAH + Tacrolimus => SAM + 31-DMT or M-II, 31-O-desmethyl tacrolimus in the endoplasmic reticulum. demethylation of tacrolimus to 31-O-desmethyl tacrolimus in hepatocytes, no gene assigned. PMID 16501005, 12190331, 7536652, 1382896.
- 31-DMT or M-II, 31-O-desmethyl tacrolimus [endoplasmic reticulum] <=> 31-DMT or M-II, 31-O-desmethyl tacrolimus [cytosol]. 31DMTitr, no gene assigned.
- ATP [cytosol] + H2O [cytosol] + 31-DMT or M-II, 31-O-desmethyl tacrolimus [cytosol] => ADP [cytosol] + H+ [cytosol] + Pi [cytosol] + 31-DMT or M-II, 31-O-desmethyl tacrolimus [extracellular]. efflux of 31-O-desmethyl tacrolimus into intestinal lumen by ABC transporter, no gene assigned. PMID 12190331.
- 31-DMT or M-II, 31-O-desmethyl tacrolimus [cytosol] <=> 31-DMT or M-II, 31-O-desmethyl tacrolimus [extracellular]. exit of 31-O-desmethyl tacrolimus into portal blood, no gene assigned. PMID 12676880, 8732283.
- H+ + 2 NADPH + 2 O2 + pravastatin => 2 H2O + 2 NADP+ + 3'-alpha,5'beta-dihydroxy-pravastatin / 3'-alpha5'beta6'beta-trihydroxy pravastatin in the endoplasmic reticulum. conversion of pravastatin to 3-alpha-5-beta-dihydroxy pravastatin in entercoytes (EC 1.14.13.-), encoded by V3C99_008127. PMID 9929499, 1680649, 9804052, 11192473.
- 3'-alpha,5'beta-dihydroxy-pravastatin / 3'-alpha5'beta6'beta-trihydroxy pravastatin [endoplasmic reticulum] <=> 3'-alpha,5'beta-dihydroxy-pravastatin / 3'-alpha5'beta6'beta-trihydroxy pravastatin [cytosol]. 35DHPVSitr, no gene assigned.
- 3'-alpha,5'beta-dihydroxy-pravastatin / 3'-alpha5'beta6'beta-trihydroxy pravastatin [cytosol] <=> 3'-alpha,5'beta-dihydroxy-pravastatin / 3'-alpha5'beta6'beta-trihydroxy pravastatin [extracellular]. 3-alpha-5-beta-dihydroxy pravastatin exit into portal blood, no gene assigned. PMID 11192473.
- H+ + NADPH + O2 + simvastatin lactone form => NADP+ + 3',5'-dihydrodiol-simvastatin-lactone form in the endoplasmic reticulum. formation of 3,5-dihydrodoil simvastatin (EC 1.14.13.-, 1.14.14.1), encoded by V3C99_008127 or V3C99_012815 or V3C99_013232 or V3C99_013894 or V3C99_015041 or V3C99_015153. PMID 9321523.
- 3',5'-dihydrodiol-simvastatin-lactone form [endoplasmic reticulum] <=> 3',5'-dihydrodiol-simvastatin-lactone form [cytosol]. 35DSMVitr, no gene assigned.
- ATP [cytosol] + H2O [cytosol] + 3',5'-dihydrodiol-simvastatin-lactone form [cytosol] => ADP [cytosol] + H+ [cytosol] + Pi [cytosol] + 3',5'-dihydrodiol-simvastatin-lactone form [extracellular]. efflux of 3,5-dihydrodiol-simvastatin-lactone form into bile, no gene assigned. PMID 19482594, 16321621, 15497697. ISBN:9780071769396
- H2O + 3''-hydroxy-lovastatin lactone form => H+ + 3''-hydroxy-lovastatin acid form in the cytosol. conversion of 3-hydroxy-lovastatin lactone to acid form (EC 3.1.1.2), encoded by V3C99_006365 or V3C99_006366. PMID 1929403.
- ATP [cytosol] + H2O [cytosol] + 3''-hydroxy-lovastatin acid form [cytosol] => ADP [cytosol] + H+ [cytosol] + Pi [cytosol] + 3''-hydroxy-lovastatin acid form [extracellular]. release of 3-hydroxy-lovastatin acid form into bile, no gene assigned. PMID 1929403.
- H+ + NADPH + O2 + pravastatin => H2O + NADP+ + 3'-S-hydroxy-pravastatin in the endoplasmic reticulum. oxidation of pravastatin to 3-hydroxy pravastatin in hepatocytes (EC 1.14.13.-, 1.14.13.30), encoded by V3C99_008127. PMID 9929499, 1680649, 9804052, 11192473.
- 3'-S-hydroxy-pravastatin [endoplasmic reticulum] <=> 3'-S-hydroxy-pravastatin [cytosol]. 3HPVSitr, no gene assigned.
- ATP [cytosol] + H2O [cytosol] + 3'-S-hydroxy-pravastatin [cytosol] => ADP [cytosol] + H+ [cytosol] + Pi [cytosol] + 3'-S-hydroxy-pravastatin [extracellular]. efflux of 3-S-hydroxy-pravastatin into bile, encoded by V3C99_006669 or V3C99_010198. PMID 16714062, 17177112.
- 3'-S-hydroxy-pravastatin [cytosol] <=> 3'-S-hydroxy-pravastatin [extracellular]. 3-hydroxy pravastatin exit into portal blood, no gene assigned. PMID 11192473.
- ATP + CoA + 3'-S-hydroxy-pravastatin => AMP + PPi + 3'-S-hydroxy-pravastatin-CoA in the cytosol. 3HPVSCOAhc, no gene assigned.
- H2O + 3'-hydroxy-simvastatin-lactone form => H+ + 3'-hydroxy-simvastatin-acid form in the cytosol. conversion of 3-hydroxy simvastatin lactone to acid form (EC 3.1.1.2), encoded by V3C99_006365 or V3C99_006366. PMID 1976071, 9321523.
- ATP [cytosol] + H2O [cytosol] + 3'-hydroxy-simvastatin-acid form [cytosol] => ADP [cytosol] + H+ [cytosol] + Pi [cytosol] + 3'-hydroxy-simvastatin-acid form [extracellular]. efflux of 3-hydroxy-simvastatin-acid form into bile, no gene assigned. PMID 19482594, 16321621, 15497697. ISBN:9780071769396
- 6'-beta-hydroxy simvastatin lactone => 3'-hydroxy-simvastatin-lactone form in the endoplasmic reticulum. acid catalyzed rearrangement of 6-beta-hydroxy-simvastatin to 3-hydroxy simvastatin (EC 1.14.13.-, 1.14.14.1), encoded by V3C99_008127 or V3C99_012815 or V3C99_013232 or V3C99_013894 or V3C99_015041 or V3C99_015153. PMID 9321523, 9804052, 1976071, 1971563, 15998357, 9217719, 16388406.
- 3'-hydroxy-simvastatin-lactone form [endoplasmic reticulum] <=> 3'-hydroxy-simvastatin-lactone form [cytosol]. 3HSMVitr, no gene assigned.
- pravastatin => 3-alpha-iso-pravastatin in the cytosol. isomerization of pravastatin to 3-alpha-iso-pravastatin in hepatocytes, no gene assigned. PMID 9929499, 1680649, 11192473, 9804052.
- ATP [cytosol] + H2O [cytosol] + 4-beta-OH-gliclazide [cytosol] => ADP [cytosol] + H+ [cytosol] + Pi [cytosol] + 4-beta-OH-gliclazide [extracellular]. excretion of 4-beta-OH-gliclazide into bile, no gene assigned. PMID 1794262.
- 4-beta-OH-gliclazide [cytosol] <=> 4-beta-OH-gliclazide [extracellular]. excretion of 4-beta-OH-gliclazide into hepatic vein, no gene assigned. PMID 8825191.
- H+ + NADPH + O2 + Gliclazide => H2O + NADP+ + 4-beta-OH-gliclazide in the endoplasmic reticulum. oxidation of gliclazide to 4-beta-OH-gliclazide in hepatocytes, no gene assigned. PMID 18204476, 1794262, 17517049, 8825191, 3984386.
- 4-beta-OH-gliclazide [endoplasmic reticulum] <=> 4-beta-OH-gliclazide [cytosol]. 4BHGLZitr, no gene assigned.
- H+ + NADPH + O2 + atorvastatin-acid => H2O + NADP+ + 4-hydroxy-atorvastatin-acid / para-hydroxy-atorvastatin acid in the endoplasmic reticulum. oxidation of atorvastatin acid to 4-hydroxy-atorvastatin-acid in hepatocytes (EC 1.14.13.-, 1.14.14.1), encoded by V3C99_008127. PMID 14531725, 9804052, 12036392, 15998357, 16388406, 18720283.
- 4-hydroxy-atorvastatin-acid / para-hydroxy-atorvastatin acid [endoplasmic reticulum] <=> 4-hydroxy-atorvastatin-acid / para-hydroxy-atorvastatin acid [cytosol]. 4HATVACIDitr, no gene assigned.
- ATP [cytosol] + H2O [cytosol] + 4-hydroxy-atorvastatin-acid / para-hydroxy-atorvastatin acid [cytosol] => ADP [cytosol] + H+ [cytosol] + Pi [cytosol] + 4-hydroxy-atorvastatin-acid / para-hydroxy-atorvastatin acid [extracellular]. efflux of 4-hydroxy-atorvastatin-acid into bile, encoded by V3C99_006669 or V3C99_010198. PMID 17470524, 16258024.
- 4-hydroxy-atorvastatin-acid / para-hydroxy-atorvastatin acid [cytosol] <=> 4-hydroxy-atorvastatin-acid / para-hydroxy-atorvastatin acid [extracellular]. efflux of 4-hydroxy-atorvastatin-acid into portal blood, no gene assigned. PMID 14531725, 9804052, 12036392, 18720283.
- ATP + 4-hydroxy-atorvastatin-acid / para-hydroxy-atorvastatin acid => AMP + PPi + 4-hydroxy-atorvastatin-lactone / para-hydroxy-atorvastatin lactone in the cytosol. conversion of 4-hydroxy-atorvastatin-lactone to its acid form in hepatocytes, no gene assigned. PMID 11038166, 14531725, 11950779.
- H2O + 4-hydroxy-atorvastatin-lactone / para-hydroxy-atorvastatin lactone => H+ + 4-hydroxy-atorvastatin-acid / para-hydroxy-atorvastatin acid in the cytosol. conversion of 4-hydroxy-atorvastatin-lactone to its acid form in hepatocytes (EC 3.1.1.2), encoded by V3C99_006365 or V3C99_006366. PMID 11038166, 14531725, 11950779.
- ATP [cytosol] + H2O [cytosol] + 4-hydroxy-atorvastatin-lactone / para-hydroxy-atorvastatin lactone [cytosol] => ADP [cytosol] + H+ [cytosol] + Pi [cytosol] + 4-hydroxy-atorvastatin-lactone / para-hydroxy-atorvastatin lactone [extracellular]. efflux of 4-hydroxy-atorvastatin-lactone into bile, encoded by V3C99_006669 or V3C99_010198. PMID 17470524, 16258024.
- 4-hydroxy-atorvastatin-lactone / para-hydroxy-atorvastatin lactone [cytosol] <=> 4-hydroxy-atorvastatin-lactone / para-hydroxy-atorvastatin lactone [extracellular]. efflux of 4-hydroxy-atorvastatin-lactone into portal blood, no gene assigned. PMID 14531725, 9804052, 12036392, 18720283.
- 4-hydroxy-atorvastatin-lactone / para-hydroxy-atorvastatin lactone [endoplasmic reticulum] <=> 4-hydroxy-atorvastatin-lactone / para-hydroxy-atorvastatin lactone [cytosol]. 4HATVLACitr, no gene assigned.
- H+ + NADPH + O2 + atorvastatin-lactone => H2O + NADP+ + 4-hydroxy-atorvastatin-lactone / para-hydroxy-atorvastatin lactone in the endoplasmic reticulum. oxidation of atorvastatin lactone to 4-hydroxy-atorvastatin-lactone in hepatocytes (EC 1.14.13.-, 1.14.14.1), encoded by V3C99_008127. PMID 14531725, 9804052, 12036392, 15998357, 16388406, 18720283.
- 4-OH-midazolam-glucuronide [cytosol] <=> 4-OH-midazolam-glucuronide [extracellular]. efflux of 4-OH-midazolam-glucuronide into hepatic vein, no gene assigned. PMID 18256203, 7199324.
- UDP-glucuronate + 4-OH-midazolam => H+ + UDP + 4-OH-midazolam-glucuronide in the endoplasmic reticulum. glucuronidation of 4-OH-midazolam in enterocytes, encoded by V3C99_007069 or V3C99_012650 or V3C99_012940 or V3C99_012941. PMID 8689807, 3196361, 8185679, 18256203, 17998299.
- 4-OH-midazolam-glucuronide [endoplasmic reticulum] <=> 4-OH-midazolam-glucuronide [cytosol]. 4HMDGLUCitr, no gene assigned.
- H+ + NADPH + O2 + Midazolam => H2O + NADP+ + 4-OH-midazolam in the endoplasmic reticulum. oxidation of midazolam to 4-OH-midazolam in hepatocytes (EC 1.14.13.-, 1.14.14.1), encoded by V3C99_008127. PMID 8689807, 3196361, 8185679, 18256203, 17635335.
- 4-OH-midazolam [endoplasmic reticulum] <=> 4-OH-midazolam [cytosol]. 4OHMDZitr, no gene assigned.
- 4-OH-midazolam [cytosol] <=> 4-OH-midazolam [extracellular]. efflux of 4-OH-midazolam into hepatic vein, no gene assigned. PMID 18256203, 7199324.
- H+ + NADPH + O2 + triol metabolite of pravastatin => 2 H2O + NADP+ + 3-keto-5,6,-dihydroxy-pravastatin in the endoplasmic reticulum. oxidation of triol metabolite to 3-keto-5,6,-dihydroxy-pravastatin in hepatocytes (EC 1.14.13.-), encoded by V3C99_008127. PMID 9929499, 1680649, 9804052, 11192474.
- 3-keto-5,6,-dihydroxy-pravastatin [endoplasmic reticulum] <=> 3-keto-5,6,-dihydroxy-pravastatin [cytosol]. 56DHPVSitr, no gene assigned.
- ATP [cytosol] + H2O [cytosol] + 3-keto-5,6,-dihydroxy-pravastatin [cytosol] => ADP [cytosol] + H+ [cytosol] + Pi [cytosol] + 3-keto-5,6,-dihydroxy-pravastatin [extracellular]. efflux of 3-keto-5,6,-dihydroxy-pravastatin into bile, encoded by V3C99_006669 or V3C99_010198. PMID 16714062, 17177112.
- 3-keto-5,6,-dihydroxy-pravastatin [cytosol] <=> 3-keto-5,6,-dihydroxy-pravastatin [extracellular]. exit of 3-keto-5,6,-dihydroxy-pravastatin into hepatic vein, no gene assigned. PMID 1680649, 11192473, 9804052, 16714062, 18563955.
- ATP [cytosol] + H2O [cytosol] + 6-alpha-OH-gliclazide [cytosol] => ADP [cytosol] + H+ [cytosol] + Pi [cytosol] + 6-alpha-OH-gliclazide [extracellular]. excretion of 6-alpha-OH-gliclazide into bile, no gene assigned. PMID 1794262.
- 6-alpha-OH-gliclazide [cytosol] <=> 6-alpha-OH-gliclazide [extracellular]. excretion of 6-alpha-OH-gliclazide into hepatic vein, no gene assigned. PMID 8825191.
- H+ + NADPH + O2 + Gliclazide => H2O + NADP+ + 6-alpha-OH-gliclazide in the endoplasmic reticulum. oxidation of gliclazide to 6-alpha-OH-gliclazide in hepatocytes, no gene assigned. PMID 18204476, 1794262, 17517049, 8825191, 3984386.
- 6-alpha-OH-gliclazide [endoplasmic reticulum] <=> 6-alpha-OH-gliclazide [cytosol]. 6AHGLZitr, no gene assigned.
- ATP [cytosol] + H2O [cytosol] + 6-beta-OH-gliclazide [cytosol] => ADP [cytosol] + H+ [cytosol] + Pi [cytosol] + 6-beta-OH-gliclazide [extracellular]. excretion of 6-beta-OH-gliclazide into bile, no gene assigned. PMID 1794262.
- 6-beta-OH-gliclazide [cytosol] <=> 6-beta-OH-gliclazide [extracellular]. excretion of 6-beta-OH-gliclazide into hepatic vein, no gene assigned. PMID 8825191.
- ATP [cytosol] + H2O [cytosol] + 6-beta-OH-gliclazide-glucuronide [cytosol] => ADP [cytosol] + H+ [cytosol] + Pi [cytosol] + 6-beta-OH-gliclazide-glucuronide [extracellular]. excretion of 6-beta-OH-gliclazide-glucuronide into bile, no gene assigned. PMID 1794262.
- 6-beta-OH-gliclazide-glucuronide [cytosol] <=> 6-beta-OH-gliclazide-glucuronide [extracellular]. excretion of 6-beta-OH-gliclazide-glucuronide into hepatic vein, no gene assigned. PMID 8825191.
- UDP-glucuronate + 6-beta-OH-gliclazide => H+ + UDP + 6-beta-OH-gliclazide-glucuronide in the endoplasmic reticulum. glucuronidation of 6-beta-OH-gliclazide-glucuronide in hepatocytes, no gene assigned. PMID 3984386.
- 6-beta-OH-gliclazide-glucuronide [endoplasmic reticulum] <=> 6-beta-OH-gliclazide-glucuronide [cytosol]. 6BHGLZGLCitr, no gene assigned.
- H+ + NADPH + O2 + Gliclazide => H2O + NADP+ + 6-beta-OH-gliclazide in the endoplasmic reticulum. oxidation of gliclazide to 6-beta-OH-gliclazide in hepatocytes (EC 1.14.13.-, 1.14.14.1), encoded by V3C99_012815 or V3C99_013232 or V3C99_013894 or V3C99_015041 or V3C99_015153. PMID 18204476, 1794262, 17517049, 8825191, 3984386.
- 6-beta-OH-gliclazide [endoplasmic reticulum] <=> 6-beta-OH-gliclazide [cytosol]. 6BHGLZitr, no gene assigned.
- NADPH + 2 O2 + 6'-exomethylene-simvastatin-lactone form => H2O2 + NADP+ + 6'-beta-carboxy-simvastatin-lactone form in the endoplasmic reticulum. oxidation of 6-exomethylene simvastatin to 6-beta-hydroxy carboxy simvastatin lactone form (EC 1.14.13.-, 1.14.14.1), encoded by V3C99_008127 or V3C99_012815 or V3C99_013232 or V3C99_013894 or V3C99_015041 or V3C99_015153. PMID 9321523, 9804052, 1976071, 1971563, 15998357, 9217719, 16388406.
- ATP [cytosol] + H2O [cytosol] + 6-epipravastatin [cytosol] => ADP [cytosol] + H+ [cytosol] + Pi [cytosol] + 6-epipravastatin [extracellular]. efflux of 6-epipravastatin into bile, encoded by V3C99_006669 or V3C99_010198. PMID 16714062, 17177112.